Crosstalk between Fgf and Wnt signaling in the zebrafish tailbud
Crosstalk between Fgf and Wnt signaling in the zebrafish tailbud. Michael J. Stulberg, et al. Dev Biol. ;369(2):298-307. PMC3423502, F6

In addition to the previously described autoregulatory loops between Fgf, Wnt and T-box genes (grey arrows), we find evidence of more direct intertwining of the Fgf and Wnt pathways (colored arrows). Fgf signaling inhibits transcription of the Wnt inhibitors dkk1 and notum1a. PI3k signaling activates the Wnt pathway by phosphorylating (inactivating) Gsk3β. Phosphorylation of Gsk3β also leads to an increase in active Erk levels, suggesting Wnt signaling promotes Mapk activity. Fgf and Wnt have opposing effects on transcription of co-regulated genes, which include Fgf (spred3) and Wnt (dkk1, notum1a) inhibitors.

Automatic matches of the figure's words to Homo sapiens gene names (unchecked): TBX6, DKK1, SPRED3
